Relations of Homo sapiens LINC01121 in Comparative Toxicogenomics Database, through Pathway Commons

LINC01121 is affected by Aflatoxin B2 alpha [PMID 30157460]; Resveratrol [PMID 23557933]; S-(1,2-dichlorovinyl)-L-cysteine [PMID 35811015]; aflatoxin B1 [PMID 30157460]; benzo[a]pyrene [PMID 30157460]; benzo[e]pyrene [PMID 30157460]; lipopolysaccharide [PMID 35811015]; methapyrilene [PMID 30157460].